N1a-N1b:*-C4a:C1c-C1c
KEGG reaction class RC00165 (atom-type changes at the reaction centre, the different atoms and the matched atoms)

Substrate-product pairs:
* Isoglutamine / Formylisoglutamine
* L-Glutamate / N-Formyl-L-glutamate
* L-Methionyl-tRNA / N-Formylmethionyl-tRNA
* L-Methionylaminoacyl-tRNA / N-Formyl-L-methionylaminoacyl-tRNA
* Formyl-L-methionyl peptide / Methionyl peptide
* L-Aspartate / N-Formyl-L-aspartate
* L-Methionine / N-Formylmethionine

Reactions:
* Formylisoglutamine + H2O <=> Isoglutamine (R04879)
* Folinic acid + L-Glutamate <=> Tetrahydrofolate + N-Formyl-L-glutamate (R03189)
* L-Methionyl-tRNA + 10-Formyltetrahydrofolate <=> Tetrahydrofolate + N-Formylmethionyl-tRNA (R03940)
* N-Formyl-L-glutamate + H2O <=> Formate + L-Glutamate (R00525)
* N-Formyl-L-methionylaminoacyl-tRNA + H2O <=> Formate + L-Methionylaminoacyl-tRNA (R04268)
* Formyl-L-methionyl peptide + H2O <=> Methionyl peptide + Formate (R05635)
* N-Formyl-L-aspartate + H2O <=> Formate + L-Aspartate (R00526)
* N-Formylmethionine + H2O <=> Formate + L-Methionine (R00653)

Pathways:
* Cysteine and methionine metabolism (rn00270)
* Histidine metabolism (rn00340)
* Aminoacyl-tRNA biosynthesis (rn00970)
* Metabolic pathways (rn01100)

Orthologs:
* glutamate formiminotransferase / 5-formyltetrahydrofolate cyclo-ligase [EC:2.1.2.5 6.3.3.2] (K00603)
* methionyl-tRNA formyltransferase [EC:2.1.2.9] (K00604)
* aspartoacylase [EC:3.5.1.15] (K01437)
* N-formylglutamate deformylase [EC:3.5.1.68] (K01458)
* glutamate formiminotransferase / formiminotetrahydrofolate cyclodeaminase [EC:2.1.2.5 4.3.1.4] (K13990)
